Gfm2 (MGI:MGI:2444783)
GO-CAM causal activity model. Organism: Mus musculus.

Other statements:
- Gfm2 (located in mitochondrion) [high throughput direct assay: PMID 18614015]